Reaction catalysed:
- tRNA(Gly) + glycine + ATP = glycyl-tRNA(Gly) + AMP + diphosphate
Rhea reactions: tRNA(Gly) + glycine + ATP = glycyl-tRNA(Gly) + AMP + diphosphate (RHEA:16013)

Swiss-Prot proteins (859 in 579 organisms):
- Acaryochloris marina (strain MBIC 11017): glyQ (B0CEQ4), glyS (B0CD57)
- Acetivibrio thermocellus (strain ATCC 27405 / DSM 1237 / JCM 9322 / NBRC 103400 / NCIMB 10682 / NRRL B-4536 / VPI 7372) (Clostridium thermocellum): glyQS (A3DF15)
- Acidithiobacillus ferrooxidans (strain ATCC 23270 / DSM 14882 / CIP 104768 / NCIMB 8455) (Ferrobacillus ferrooxidans (strain ATCC 23270)): glyS (B7J7P8)
- Acidithiobacillus ferrooxidans (strain ATCC 53993 / BNL-5-31) (Leptospirillum ferrooxidans (ATCC 53993)): glyS (B5EMS4)
- Acidobacterium capsulatum (strain ATCC 51196 / DSM 11244 / BCRC 80197 / JCM 7670 / NBRC 15755 / NCIMB 13165 / 161): glyS (C1F1J0)
- Acidovorax ebreus (strain TPSY) (Diaphorobacter sp. (strain TPSY)): glyQ (B9MCM3), glyS (B9MCM4)
- Acidovorax sp. (strain JS42): glyQ (A1W3F2), glyS (A1W3F3)
- Acinetobacter baumannii (strain AB0057): glyS (B7IA77)
- Acinetobacter baumannii (strain AB307-0294): glyS (B7GVW2)
- Acinetobacter baumannii (strain ACICU): glyS (B2HZR3)
- Acinetobacter baumannii (strain ATCC 17978 / DSM 105126 / CIP 53.77 / LMG 1025 / NCDC KC755 / 5377): glyS (A3M9C2)
- Acinetobacter baumannii (strain AYE): glyS (B0V7W2)
- Acinetobacter baumannii (strain SDF): glyS (B0VQA1)
- Acinetobacter baylyi (strain ATCC 33305 / BD413 / ADP1): glyS (Q6F7L8)
- Actinobacillus pleuropneumoniae serotype 3 (strain JL03): glyQ (B0BSX2), glyS (B0BSX5)
- Actinobacillus pleuropneumoniae serotype 5b (strain L20): glyQ (A3N398), glyS (A3N3A1)
- Actinobacillus pleuropneumoniae serotype 7 (strain AP76): glyQ (B3GZ52), glyS (B3GZ55)
- Actinobacillus succinogenes (strain ATCC 55618 / DSM 22257 / CCUG 43843 / 130Z): glyQ (A6VLE0), glyS (A6VLE1)
- Aeromonas hydrophila subsp. hydrophila (strain ATCC 7966 / DSM 30187 / BCRC 13018 / CCUG 14551 / JCM 1027 / KCTC 2358 / NCIMB 9240 / NCTC 8049): glyQ (A0KEK0), glyS (A0KEJ9)
- Aeromonas salmonicida (strain A449): glyQ (A4STG2), glyS (A4STG3)
- Aeropyrum pernix (strain ATCC 700893 / DSM 11879 / JCM 9820 / NBRC 100138 / K1): glyS (Q9YBF8)
- Afipia carboxidovorans (strain ATCC 49405 / DSM 1227 / KCTC 32145 / OM5) (Oligotropha carboxidovorans): glyQ (B6JEV8)
- Agathobacter rectalis (strain ATCC 33656 / DSM 3377 / JCM 17463 / KCTC 5835 / VPI 0990) (Eubacterium rectale): glyQS (C4ZAV7)
- Agrobacterium fabrum (strain C58 / ATCC 33970) (Agrobacterium tumefaciens (strain C58)): glyQ (Q8UHP1), glyS (A9CK39)
- Aliarcobacter butzleri (strain RM4018) (Arcobacter butzleri): glyQ (A8EW78)
- Aliivibrio fischeri (strain ATCC 700601 / ES114) (Vibrio fischeri): glyQ (Q5E8Y6), glyS (Q5E8Y5)
- Aliivibrio fischeri (strain MJ11) (Vibrio fischeri): glyQ (B5FEV9), glyS (B5FEW0)
- Aliivibrio salmonicida (strain LFI1238) (Vibrio salmonicida (strain LFI1238)): glyQ (B6EGT2), glyS (B6EGT3)
- Alkaliphilus metalliredigens (strain QYMF): glyQS (A6TSJ4)
- Alkaliphilus oremlandii (strain OhILAs) (Clostridium oremlandii (strain OhILAs)): glyQS (A8MG73)
- Alteromonas mediterranea (strain DSM 17117 / CIP 110805 / LMG 28347 / Deep ecotype): glyQ (B4S278), glyS (B4S277)
- Anaeromyxobacter dehalogenans (strain 2CP-C): glyQ (Q2IQJ6), glyS (Q2IQJ5)
- Anaeromyxobacter dehalogenans (strain ATCC BAA-258 / DSM 21875 / 2CP-1): glyQ (B8JDD9), glyS (B8JDD8)
- Anaeromyxobacter sp. (strain K): glyQ (B4UG88), glyS (B4UG87)
- Aquifex aeolicus (strain VF5): glyQ (O67081), glyS (O67898)
- Arabidopsis thaliana (Mouse-ear cress): At1g29870 (Q9FXG2), At1g29880 (O23627), EDD1 (Q8L785)
- Archaeoglobus fulgidus (strain ATCC 49558 / DSM 4304 / JCM 9628 / NBRC 100126 / VC-16): glyS (O29346)
- Aromatoleum aromaticum (strain DSM 19018 / LMG 30748 / EbN1) (Azoarcus sp. (strain EbN1)): glyS (Q5P766)
- Azoarcus olearius: glyS (A1K3J8)
- Azotobacter vinelandii (strain DJ / ATCC BAA-1303): glyS (C1DFV1)
- Bacillus anthracis: glyQS (Q81XT3)
- Bacillus cereus (strain ATCC 10987 / NRS 248): glyQS (Q72YG8)
- Bacillus cereus (strain ZK / E33L): glyQS (Q632E8)
- Bacillus licheniformis (strain ATCC 14580 / DSM 13 / JCM 2505 / CCUG 7422 / NBRC 12200 / NCIMB 9375 / NCTC 10341 / NRRL NRS-1264 / Gibson 46): glyQ (Q65H75)
- Bacillus pumilus (strain SAFR-032): glyQ (A8FFB1)
- Bacillus subtilis (strain 168): glyQ (P54380), glyS (P54381)
- Bacillus thuringiensis subsp. konkukian (strain 97-27): glyQS (Q6HBZ1)
- Bacillus velezensis (strain DSM 23117 / BGSC 10A6 / LMG 26770 / FZB42) (Bacillus amyloliquefaciens subsp. plantarum): glyQ (A7Z6U1)
- Baumannia cicadellinicola subsp. Homalodisca coagulata: glyQ (Q1LTU1), glyS (Q1LTU2)
- Bdellovibrio bacteriovorus (strain ATCC 15356 / DSM 50701 / NCIMB 9529 / HD100): glyQS (Q6MNT9)
- Bifidobacterium longum (strain NCC 2705): glyQS (Q8G7W9)
- Bombyx mori (Silk moth): GlyRS (Q04451)
- Bordetella avium (strain 197N): glyQ (Q2KX74)
- Bordetella pertussis (strain Tohama I / ATCC BAA-589 / NCTC 13251): glyQ (Q7W0Q6)
- Borrelia garinii subsp. bavariensis (strain ATCC BAA-2496 / DSM 23469 / PBi) (Borreliella bavariensis): glyQS (Q661P8)
- Borrelia hermsii (strain HS1 / DAH): glyQS (B2S075)
- Borreliella afzelii (strain PKo) (Borrelia afzelii): glyQS (Q0SNE2)
- Borreliella burgdorferi (strain ATCC 35210 / DSM 4680 / CIP 102532 / B31) (Borrelia burgdorferi): glyQS (O51344)
- Borreliella burgdorferi (strain ZS7) (Borrelia burgdorferi): glyQS (B7J1U3)
- Brachyspira hyodysenteriae (strain ATCC 49526 / WA1): glyQ (C0R0J6)
- Bradyrhizobium diazoefficiens (strain JCM 10833 / BCRC 13528 / IAM 13628 / NBRC 14792 / USDA 110): glyQ (Q89S70), glyS (Q89S69)
- Bradyrhizobium sp. (strain BTAi1 / ATCC BAA-1182): glyS (A5EED4)
- Brevibacillus brevis (strain 47 / JCM 6285 / NBRC 100599): glyQ (C0ZB87)
- Brucella abortus (strain 2308): glyQ (Q2YME4)
- Brucella abortus biovar 1 (strain 9-941): glyQ (Q57EW2)
- Brucella anthropi (strain ATCC 49188 / DSM 6882 / CCUG 24695 / JCM 21032 / LMG 3331 / NBRC 15819 / NCTC 12168 / Alc 37) (Ochrobactrum anthropi): glyQ (A6WW98)
- Brucella canis (strain ATCC 23365 / NCTC 10854 / RM-666): glyQ (A9M8H7)
- Brucella melitensis biotype 1 (strain ATCC 23456 / CCUG 17765 / NCTC 10094 / 16M): glyQ (Q8YFJ0)
- Brucella melitensis biotype 2 (strain ATCC 23457): glyQ (C0RHB0)
- Brucella suis (strain ATCC 23445 / NCTC 10510): glyQ (B0CK89)
- Brucella suis biovar 1 (strain 1330): glyQ (Q8G2C1)
- Buchnera aphidicola subsp. Acyrthosiphon pisum (strain 5A): glyQ (B8D8T7), glyS (B8D8T6)
- Buchnera aphidicola subsp. Acyrthosiphon pisum (strain APS) (Acyrthosiphon pisum symbiotic bacterium): glyQ (P57236), glyS (P57235)
- Buchnera aphidicola subsp. Acyrthosiphon pisum (strain Tuc7): glyQ (B8D741), glyS (B8D740)
- Buchnera aphidicola subsp. Baizongia pistaciae (strain Bp): glyQ (Q89AV6), glyS (P59573)
- Buchnera aphidicola subsp. Schizaphis graminum (strain Sg): glyQ (Q8KA06), glyS (Q8KA07)
- Caenorhabditis elegans: gars-1 (Q10039)
- Caldanaerobacter subterraneus subsp. tengcongensis (strain DSM 15242 / JCM 11007 / NBRC 100824 / MB4) (Thermoanaerobacter tengcongensis): glyQS (Q8RB46)
- Campylobacter concisus (strain 13826): glyQ (A7ZDY6)
- Campylobacter curvus (strain 525.92): glyQ (A7GZB9)
- Campylobacter fetus subsp. fetus (strain 82-40): glyQ (A0RPS8)
- Campylobacter hominis (strain ATCC BAA-381 / DSM 21671 / CCUG 45161 / LMG 19568 / NCTC 13146 / CH001A): glyQ (A7I198)
- Campylobacter jejuni (strain RM1221): glyQ (Q5HV77)
- Campylobacter jejuni subsp. doylei (strain ATCC BAA-1458 / RM4099 / 269.97): glyQ (A7H4C1)
- Campylobacter jejuni subsp. jejuni serotype O:2 (strain ATCC 700819 / NCTC 11168): glyQ (Q9PPK3)
- Campylobacter jejuni subsp. jejuni serotype O:23/36 (strain 81-176): glyQ (A1VZ59)
- Campylobacter jejuni subsp. jejuni serotype O:6 (strain 81116 / NCTC 11828): glyQ (A8FLD3)
- Campylobacter lari (strain RM2100 / D67 / ATCC BAA-1060): glyQ (B9KCN6)
- Caulobacter vibrioides (strain ATCC 19089 / CIP 103742 / CB 15) (Caulobacter crescentus): glyQ (Q9A8L2)
- Caulobacter vibrioides (strain NA1000 / CB15N) (Caulobacter crescentus): glyQ (B8H516)
- Cereibacter sphaeroides (strain ATCC 17023 / DSM 158 / JCM 6121 / CCUG 31486 / LMG 2827 / NBRC 12203 / NCIMB 8253 / ATH 2.4.1.) (Rhodobacter sphaeroides): glyS (Q3J5C7)
- Cereibacter sphaeroides (strain ATCC 17029 / ATH 2.4.9) (Rhodobacter sphaeroides): glyS (A3PH07)
- Chelativorans sp. (strain BNC1): glyQ (Q11KG2)
- Chlamydia muridarum (strain MoPn / Nigg): glyQS (Q9PLC6)
- Chlamydia pneumoniae (Chlamydophila pneumoniae): glyQS (Q9Z6W0)
- Chlamydia trachomatis serovar D (strain ATCC VR-885 / DSM 19411 / UW-3/Cx): glyQS (P0CE22)
- Chlamydia trachomatis serovar L2 (strain ATCC VR-902B / DSM 19102 / 434/Bu): glyQS (B0B923)
- Chlorobaculum tepidum (strain ATCC 49652 / DSM 12025 / NBRC 103806 / TLS) (Chlorobium tepidum): glyQS (Q8KAB1)
- Chromohalobacter israelensis (strain ATCC BAA-138 / DSM 3043 / CIP 106854 / NCIMB 13768 / 1H11) (Chromohalobacter salexigens): glyS (Q1R1N7)
- Citrifermentans bemidjiense (strain ATCC BAA-1014 / DSM 16622 / JCM 12645 / Bem) (Geobacter bemidjiensis): glyQ (B5ED83), glyS (B5ED84)
- Citrobacter koseri (strain ATCC BAA-895 / CDC 4225-83 / SGSC4696): glyQ (A8ARE6), glyS (A8ARE4)
- Clostridioides difficile (strain 630) (Peptoclostridium difficile): glyQ (Q182B9), glyS (Q182B8)
- Clostridium acetobutylicum (strain ATCC 824 / DSM 792 / JCM 1419 / IAM 19013 / LMG 5710 / NBRC 13948 / NRRL B-527 / VKM B-1787 / 2291 / W): glyQS (Q97EB8)
- Clostridium beijerinckii (strain ATCC 51743 / NCIMB 8052) (Clostridium acetobutylicum): glyQS (A6LPL6)
- Clostridium kluyveri (strain ATCC 8527 / DSM 555 / NBRC 12016 / NCIMB 10680 / K1): glyQS (A5N4L2)
- Clostridium kluyveri (strain NBRC 12016): glyQS (B9DY74)
- Clostridium perfringens (strain 13 / Type A): glyQS (Q8XHL9)
- Clostridium tetani (strain Massachusetts / E88): glyQS (Q899G6)
- Colwellia psychrerythraea (strain 34H / ATCC BAA-681) (Vibrio psychroerythus): glyS (Q48AS2)
- Coprothermobacter proteolyticus (strain ATCC 35245 / DSM 5265 / OCM 4 / BT): glyQ (B5Y7V5)
- Corynebacterium efficiens (strain DSM 44549 / YS-314 / AJ 12310 / JCM 11189 / NBRC 100395): glyQS (Q8FNG6)
- Corynebacterium glutamicum (strain ATCC 13032 / DSM 20300 / JCM 1318 / BCRC 11384 / CCUG 27702 / LMG 3730 / NBRC 12168 / NCIMB 10025 / NRRL B-2784 / 534): glyQS (Q8NNC6)
- Coxiella burnetii (strain CbuG_Q212) (Coxiella burnetii (strain Q212)): glyQ (B6J2A7)
- Coxiella burnetii (strain CbuK_Q154) (Coxiella burnetii (strain Q154)): glyQ (B6J8U0)
- Coxiella burnetii (strain Dugway 5J108-111): glyQ (A9KBT8), glyS (A9KBT7)
- Coxiella burnetii (strain RSA 331 / Henzerling II): glyQ (A9NB98), glyS (A9NB99)
- Coxiella burnetii (strain RSA 493 / Nine Mile phase I): glyQ (P94616), glyS (P45651)
- Crocosphaera subtropica (strain ATCC 51142 / BH68) (Cyanothece sp. (strain ATCC 51142)): glyQ (B1WQ23)
- Cronobacter sakazakii (strain ATCC BAA-894) (Enterobacter sakazakii): glyQ (A7MKR9), glyS (A7MKS3)
- Cupriavidus metallidurans (strain ATCC 43123 / DSM 2839 / NBRC 102507 / CH34) (Ralstonia metallidurans): glyQ (Q1LR92)
- Cupriavidus taiwanensis (strain DSM 17343 / BCRC 17206 / CCUG 44338 / CIP 107171 / LMG 19424 / R1) (Ralstonia taiwanensis (strain LMG 19424)): glyQ (B2AH98)
- Cutibacterium acnes (strain DSM 16379 / KPA171202) (Propionibacterium acnes): glyQS (Q6A964)
- Cyanothece sp. (strain PCC 7425 / ATCC 29141): glyQ (B8HU74)
- Dechloromonas aromatica (strain RCB): glyS (Q47A67)
- Deinococcus geothermalis (strain DSM 11300 / CIP 105573 / AG-3a): glyQS (Q1IXM3)
- Deinococcus radiodurans (strain ATCC 13939 / DSM 20539 / JCM 16871 / CCUG 27074 / LMG 4051 / NBRC 15346 / NCIMB 9279 / VKM B-1422 / R1): glyQS (Q9RSR5)
- Delftia acidovorans (strain DSM 14801 / SPH-1): glyQ (A9BXZ7), glyS (A9BXZ8)
- Desulfatibacillum aliphaticivorans: glyQ (B8FKD9), glyS (B8FKD8)
- Desulfitobacterium hafniense (strain DSM 10664 / DCB-2): glyQ (B8FUJ1), glyS (B8FUJ0)
- Desulfitobacterium hafniense (strain Y51): glyQ (Q24SW9), glyS (Q24SX0)
- Desulforamulus reducens (strain ATCC BAA-1160 / DSM 100696 / MI-1) (Desulfotomaculum reducens): glyQ (A4J7D0), glyS (A4J7C9)
- Desulforapulum autotrophicum (strain ATCC 43914 / DSM 3382 / VKM B-1955 / HRM2) (Desulfobacterium autotrophicum): glyQ (C0QJ90), glyS (C0QJ89)
- Desulforudis audaxviator (strain MP104C): glyQ (B1I1S8), glyS (B1I1T4)
- Desulfosudis oleivorans (strain DSM 6200 / JCM 39069 / Hxd3) (Desulfococcus oleovorans): glyQ (A9A0L5)
- Desulfotalea psychrophila (strain LSv54 / DSM 12343): glyQ (Q6AS28)
- Desulfovibrio desulfuricans (strain ATCC 27774 / DSM 6949 / MB): glyQ (B8IZ95)
- Dichelobacter nodosus (strain VCS1703A): glyQ (A5EV42), glyS (A5EV43)
- Dictyoglomus thermophilum (strain ATCC 35947 / DSM 3960 / H-6-12): glyQ (B5YES5), glyS (B5YES4)
- Dictyoglomus turgidum (strain DSM 6724 / Z-1310): glyQ (B8E0E9), glyS (B8E0E8)
- Dinoroseobacter shibae (strain DSM 16493 / NCIMB 14021 / DFL 12): glyS (A8LS45)
- Drosophila melanogaster (Fruit fly): GlyRS (Q9VUK8)
- Ectopseudomonas mendocina (strain ymp) (Pseudomonas mendocina): glyQ (A4XN73), glyS (A4XN72)
- Edwardsiella ictaluri (strain 93-146): glyQ (C5B996), glyS (C5B995)
- Encephalitozoon cuniculi (strain GB-M1) (Microsporidian parasite): ECU10_1790 (Q8SQZ6)
- Enterobacter sp. (strain 638): glyQ (A4W572), glyS (A4W573)
- Enterococcus faecalis (strain ATCC 700802 / V583): glyQ (Q831U2), glyS (Q831U3)
- Erwinia tasmaniensis (strain DSM 17950 / CFBP 7177 / CIP 109463 / NCPPB 4357 / Et1/99): glyQ (B2VCH0), glyS (B2VCH1)
- Escherichia coli (strain 55989 / EAEC): glyQ (B7L6X1), glyS (B7L6X3)
- Escherichia coli (strain ATCC 8739 / DSM 1576 / NBRC 3972 / NCIMB 8545 / WDCM 00012 / Crooks): glyQ (B1IZN3), glyS (B1IZN4)
- Escherichia coli (strain K12 / DH10B): glyS (B1X8H5)
- Escherichia coli (strain K12 / MC4100 / BW2952): glyQ (C4ZXF0), glyS (C4ZXE9)
- Escherichia coli (strain K12): glyQ (P00960), glyS (P00961)
- Escherichia coli (strain SE11): glyQ (B6I3D0), glyS (B6I3C9)
- Escherichia coli (strain SMS-3-5 / SECEC): glyQ (B1LJC1), glyS (B1LJC0)
- Escherichia coli (strain UTI89 / UPEC): glyQ (Q1R536), glyS (Q1R537)
- Escherichia coli O127:H6 (strain E2348/69 / EPEC): glyQ (B7ULC0), glyS (B7ULB9)
- Escherichia coli O139:H28 (strain E24377A / ETEC): glyQ (A7ZTA6), glyS (A7ZTA5)
- Escherichia coli O157:H7: glyQ (P67026), glyS (P67031)
- Escherichia coli O157:H7 (strain EC4115 / EHEC): glyQ (B5YVL2), glyS (B5YVL1)
- Escherichia coli O17:K52:H18 (strain UMN026 / ExPEC): glyQ (B7NEL1), glyS (B7NEL0)
- Escherichia coli O1:K1 / APEC: glyQ (A1AHA1), glyS (A1AHA0)
- Escherichia coli O45:K1 (strain S88 / ExPEC): glyQ (B7MER5), glyS (B7MER4)
- Escherichia coli O6:H1 (strain CFT073 / ATCC 700928 / UPEC): glyQ (P67025), glyS (P67030)
- Escherichia coli O6:K15:H31 (strain 536 / UPEC): glyQ (Q0TBP3), glyS (Q0TBP4)
- Escherichia coli O7:K1 (strain IAI39 / ExPEC): glyQ (B7NP56), glyS (B7NP55)
- Escherichia coli O8 (strain IAI1): glyQ (B7M3I2), glyS (B7M3I1)
- Escherichia coli O81 (strain ED1a): glyQ (B7N203), glyS (B7N1L1)
- Escherichia coli O9:H4 (strain HS): glyQ (A8A617), glyS (A8A616)
- Escherichia fergusonii (strain ATCC 35469 / DSM 13698 / CCUG 18766 / IAM 14443 / JCM 21226 / LMG 7866 / NBRC 102419 / NCTC 12128 / CDC 0568-73): glyQ (B7LTH4), glyS (B7LTH3)
- Exiguobacterium artemiae (strain DSM 17290 / CCUG 55495 / CIP 109462 / JCM 13490 / 255-15) (Exiguobacterium sibiricum): glyQ (B1YL75)
- Fervidobacterium nodosum (strain ATCC 35602 / DSM 5306 / Rt17-B1): glyQ (A7HLW9)
- Francisella philomiragia subsp. philomiragia (strain ATCC 25017 / CCUG 19701 / FSC 153 / O#319-036): glyQ (B0TZH7)
- Francisella tularensis subsp. holarctica (strain FTNF002-00 / FTA): glyQ (A7NAI8)
- Francisella tularensis subsp. holarctica (strain LVS): glyQ (Q2A4U1)
- Francisella tularensis subsp. mediasiatica (strain FSC147): glyQ (B2SFN3)
- Francisella tularensis subsp. novicida (strain ATCC 15482 / CCUG 33449 / U112): glyQ (A0Q599)
- Francisella tularensis subsp. tularensis (strain WY96-3418): glyQ (A4IZJ6)
- Fusobacterium nucleatum subsp. nucleatum (strain ATCC 25586 / DSM 15643 / BCRC 10681 / CIP 101130 / JCM 8532 / KCTC 2640 / LMG 13131 / VPI 4355): glyQ (Q8RH45), glyS (Q8RH44)
- Geobacillus kaustophilus (strain HTA426): glyQS (Q5KUC1)
- Geobacillus thermodenitrificans (strain NG80-2): glyQS (A4ITQ8)
- Geobacter metallireducens (strain ATCC 53774 / DSM 7210 / GS-15): glyQ (Q39RG4), glyS (Q39RG5)
- Geobacter sp. (strain M21): glyS (C6E0B4)
- Geobacter sulfurreducens (strain ATCC 51573 / DSM 12127 / PCA): glyQ (Q74FM8), glyS (Q74FM7)
- Geotalea daltonii (strain DSM 22248 / JCM 15807 / FRC-32) (Geobacter daltonii): glyS (B9M5V4)
- Geotalea uraniireducens (strain Rf4) (Geobacter uraniireducens): glyQ (A5G7Q8), glyS (A5G7Q7)
- Glaesserella parasuis serovar 5 (strain SH0165) (Haemophilus parasuis): glyQ (B8F706), glyS (B8F711)
- Gloeobacter violaceus (strain ATCC 29082 / PCC 7421): glyQ (Q7NKN1)
- Gloeothece citriformis (strain PCC 7424) (Cyanothece sp. (strain PCC 7424)): glyQ (B7KHU5), glyS (B7KD52)
- Granulibacter bethesdensis (strain ATCC BAA-1260 / CGDNIH1): glyQ (Q0BQA2)
- Haemophilus aegyptius: glyS (O30836)
- Haemophilus ducreyi (strain 35000HP / ATCC 700724): glyQ (Q7VKG5), glyS (Q7VKG6)
- Haemophilus influenzae (strain 86-028NP): glyQ (Q4QLY1), glyS (Q4QLY5)
- Haemophilus influenzae (strain ATCC 51907 / DSM 11121 / KW20 / Rd): glyQ (P43821), glyS (P43822)
- Haemophilus influenzae (strain PittEE): glyQ (A5UDE0), glyS (A5UDE3)
- Haemophilus influenzae (strain PittGG): glyQ (A5UI68), glyS (A5UI65)
- Hahella chejuensis (strain KCTC 2396): glyS (Q2SQY0)
- Halalkalibacterium halodurans (strain ATCC BAA-125 / DSM 18197 / FERM 7344 / JCM 9153 / C-125) (Bacillus halodurans): glyQ (Q9KD49), glyS (Q9KD48)
- Halothermothrix orenii (strain H 168 / OCM 544 / DSM 9562): glyS (B8CXH5)
- Hamiltonella defensa subsp. Acyrthosiphon pisum (strain 5AT): glyQ (C4K459), glyS (C4K460)
- Helicobacter acinonychis (strain Sheeba): glyQ (Q17X26)
- Helicobacter hepaticus (strain ATCC 51449 / 3B1): glyQ (Q7VIS3)
- Helicobacter pylori (strain ATCC 700392 / 26695) (Campylobacter pylori): glyQ (P56453), glyS (P56454)
- Helicobacter pylori (strain DSM 105292 / G27): glyQ (B5Z7W3), glyS (B5Z7X4)
- Helicobacter pylori (strain HPAG1): glyQ (Q1CSR1), glyS (Q1CSQ2)
- Helicobacter pylori (strain J99 / ATCC 700824) (Campylobacter pylori J99): glyQ (Q9ZKP1), glyS (Q9ZKM9)
- Helicobacter pylori (strain P12): glyQ (B6JMI0), glyS (B6JMJ2)
- Helicobacter pylori (strain Shi470): glyQ (B2UUA6), glyS (B2UUB6)
- Heliobacterium modesticaldum (strain ATCC 51547 / Ice1): glyQ (B0TAF7)
- Herminiimonas arsenicoxydans: glyQ (A4G262)
- Histophilus somni (strain 129Pt) (Haemophilus somnus): glyS (Q0I273)
- Histophilus somni (strain 2336) (Haemophilus somnus): glyS (B0UWA9)
- Homo sapiens (Human): GARS1 (P41250)
- Hyphomonas neptunium (strain ATCC 15444): glyS (Q0C4C9)
- Idiomarina loihiensis (strain ATCC BAA-735 / DSM 15497 / L2-TR): glyS (Q5QY35)
- Janthinobacterium sp. (strain Marseille) (Minibacterium massiliensis): glyQ (A6SV19), glyS (A6SV18)
- Klebsiella pneumoniae subsp. pneumoniae (strain ATCC 700721 / MGH 78578): glyQ (A6TFH5), glyS (A6TFH4)
- Klebsiella variicola (strain 342) (Klebsiella pneumoniae): glyQ (B5XMY6), glyS (B5XMY7)
- Lachnoclostridium phytofermentans (strain ATCC 700394 / DSM 18823 / ISDg) (Clostridium phytofermentans): glyQS (A9KJ36)
- Lachnospira eligens (strain ATCC 27750 / DSM 3376 / VPI C15-48 / C15-B4) (Eubacterium eligens): glyQS (C4Z1I4)
- Lacticaseibacillus casei (strain BL23) (Lactobacillus casei): glyS (B3WEK6)
- Lacticaseibacillus paracasei (strain ATCC 334 / BCRC 17002 / CCUG 31169 / CIP 107868 / KCTC 3260 / NRRL B-441) (Lactobacillus paracasei): glyQ (Q038U2), glyS (Q038U3)
- Lactiplantibacillus plantarum (strain ATCC BAA-793 / NCIMB 8826 / WCFS1) (Lactobacillus plantarum): glyQ (Q88VS2), glyS (Q88VS3)
- Lactobacillus acidophilus (strain ATCC 700396 / NCK56 / N2 / NCFM): glyS (Q5FJU0)
- Lactobacillus delbrueckii subsp. bulgaricus (strain ATCC BAA-365 / Lb-18): glyS (Q04A23)
- Lactobacillus gasseri (strain ATCC 33323 / DSM 20243 / BCRC 14619 / CIP 102991 / JCM 1131 / KCTC 3163 / NCIMB 11718 / NCTC 13722 / AM63): glyS (Q042Y5)
- Lactobacillus helveticus (strain DPC 4571): glyS (A8YVM4)
- Lactobacillus johnsonii (strain CNCM I-12250 / La1 / NCC 533): glyS (Q74IZ2)
- Lactococcus lactis subsp. cremoris (strain MG1363): glyS (A2RL88)
- Lactococcus lactis subsp. cremoris (strain SK11): glyQ (Q02Z94), glyS (Q02Z93)
- Lactococcus lactis subsp. lactis (strain IL1403) (Streptococcus lactis): glyQ (Q9CGK1), glyS (Q9CGK0)
- Laribacter hongkongensis (strain HLHK9): glyQ (C1D4E5)
- Latilactobacillus sakei subsp. sakei (strain 23K) (Lactobacillus sakei subsp. sakei): glyQ (Q38XA0), glyS (Q38X99)
- Lawsonia intracellularis (strain PHE/MN1-00): glyQ (Q1MRM0), glyS (Q1MRM1)
- Leifsonia xyli subsp. xyli (strain CTCB07): glyQS (Q6AHF7)
- Leptospira borgpetersenii serovar Hardjo-bovis (strain JB197): glyQS (Q04QV5)
- Leptospira borgpetersenii serovar Hardjo-bovis (strain L550): glyQS (Q04Z62)
- Leptospira interrogans serogroup Icterohaemorrhagiae serovar Lai (strain 56601): glyQS (Q8F6C0)
- Leptospira interrogans serogroup Icterohaemorrhagiae serovar copenhageni (strain Fiocruz L1-130): glyQS (Q72PW7)
- Leptothrix cholodnii (strain ATCC 51168 / LMG 8142 / SP-6) (Leptothrix discophora (strain SP-6)): glyQ (B1Y7P3), glyS (B1Y7P2)
- Leuconostoc citreum (strain KM20): glyQ (B1MZ61), glyS (B1MZ60)
- Leuconostoc mesenteroides subsp. mesenteroides (strain ATCC 8293 / DSM 20343 / BCRC 11652 / CCM 1803 / JCM 6124 / NCDO 523 / NBRC 100496 / NCIMB 8023 / NCTC 12954 / NRRL B-1118 / 37Y): glyQ (Q03WY0), glyS (Q03WY1)
- Levilactobacillus brevis (strain ATCC 367 / BCRC 12310 / CIP 105137 / JCM 1170 / LMG 11437 / NCIMB 947 / NCTC 947) (Lactobacillus brevis): glyQ (Q03SC6), glyS (Q03SC5)
- Ligilactobacillus salivarius (strain UCC118) (Lactobacillus salivarius): glyQ (Q1WTP0), glyS (Q1WTP1)
- Limosilactobacillus fermentum (strain NBRC 3956 / LMG 18251) (Lactobacillus fermentum): glyS (B2GBZ7)
- Limosilactobacillus reuteri (strain DSM 20016) (Lactobacillus reuteri): glyS (A5VJI1)
- Limosilactobacillus reuteri subsp. reuteri (strain JCM 1112) (Lactobacillus reuteri): glyS (B2G6Z6)
- Listeria innocua serovar 6a (strain ATCC BAA-680 / CLIP 11262): glyQ (Q92BQ1), glyS (Q92BQ2)
- Listeria monocytogenes serotype 4a (strain HCC23): glyQ (B8DE52), glyS (B8DE53)
- Listeria monocytogenes serotype 4b (strain CLIP80459): glyQ (C1KVA6), glyS (C1KVA5)
- Listeria monocytogenes serotype 4b (strain F2365): glyQ (Q71ZL1), glyS (Q71ZL2)
- Listeria monocytogenes serovar 1/2a (strain ATCC BAA-679 / EGD-e): glyQ (Q8Y753), glyS (Q8Y754)
- Listeria welshimeri serovar 6b (strain ATCC 35897 / DSM 20650 / CCUG 15529 / CIP 8149 / NCTC 11857 / SLCC 5334 / V8): glyQ (A0AIR0), glyS (A0AIQ9)
- Lysinibacillus sphaericus (strain C3-41): glyQS (B1HTI6)
- Macrococcoides caseolyticum (strain JCSC5402) (Macrococcus caseolyticus): glyQS (B9E6V6)
- Magnetococcus marinus (strain ATCC BAA-1437 / JCM 17883 / MC-1): glyS (A0L7K9)
- Malacoplasma penetrans (strain HF-2) (Mycoplasma penetrans): glyQS (Q8EW64)
- Mannheimia succiniciproducens (strain KCTC 0769BP / MBEL55E): glyQ (Q65R50), glyS (Q65R47)
- Maricaulis maris (strain MCS10) (Caulobacter maris): glyQ (Q0AML4)
- Maridesulfovibrio salexigens (strain ATCC 14822 / DSM 2638 / NCIMB 8403 / VKM B-1763) (Desulfovibrio salexigens): glyQ (C6BV68)
- Marinobacter nauticus (strain ATCC 700491 / DSM 11845 / VT8) (Marinobacter aquaeolei): glyS (A1TWM6)
- Mesoplasma florum (strain ATCC 33453 / NBRC 100688 / NCTC 11704 / L1) (Acholeplasma florum): glyQS (Q6F1J8)
- Mesorhizobium japonicum (strain LMG 29417 / CECT 9101 / MAFF 303099) (Mesorhizobium loti (strain MAFF 303099)): glyQ (Q986B6), glyS (Q986B5)
- Methanocaldococcus jannaschii (strain ATCC 43067 / DSM 2661 / JAL-1 / JCM 10045 / NBRC 100440) (Methanococcus jannaschii): glyS (Q57681)
- Methanococcus maripaludis (strain C5 / ATCC BAA-1333): glyS (A4FZX1)
- Methanococcus maripaludis (strain C6 / ATCC BAA-1332): glyS (A9A885)
- Methanococcus maripaludis (strain C7 / ATCC BAA-1331): glyS (A6VIK1)
- Methanococcus maripaludis (strain DSM 14266 / JCM 13030 / NBRC 101832 / S2 / LL): glyS (Q6M0Q7)
- Methanococcus vannielii (strain ATCC 35089 / DSM 1224 / JCM 13029 / OCM 148 / SB): glyS (A6URK3)
- Methanopyrus kandleri (strain AV19 / DSM 6324 / JCM 9639 / NBRC 100938): glyS (Q8TYY9)
- Methanothermobacter thermautotrophicus (strain ATCC 29096 / DSM 1053 / JCM 10044 / NBRC 100330 / Delta H) (Methanobacterium thermoautotrophicum): glyS (O27874)
- Methanothrix thermoacetophila (strain DSM 6194 / JCM 14653 / NBRC 101360 / PT) (Methanosaeta thermophila): glyS (A0B5U4)
- Methylibium petroleiphilum (strain ATCC BAA-1232 / LMG 22953 / PM1): glyQ (A2SL95)
- Methylobacillus flagellatus (strain ATCC 51484 / DSM 6875 / VKM B-1610 / KT): glyQ (Q1H3M2), glyS (Q1H3M3)
- Methylobacterium nodulans (strain LMG 21967 / CNCM I-2342 / ORS 2060): glyS (B8IBI6)
- Methylobacterium radiotolerans (strain ATCC 27329 / DSM 1819 / JCM 2831 / NBRC 15690 / NCIMB 10815 / 0-1): glyQ (B1M1W4), glyS (B1M1W2)
- Methylobacterium sp. (strain 4-46): glyS (B0UNU2)

This is EC 6.1.1.14, glycine--tRNA ligase.
Other names: glycyl translase; glycyl-tRNA synthetase
Class: Ligases (EC 6.-.-.-) > Forming carbon-oxygen bonds (EC 6.1.-.-) > Ligases forming aminoacyl-tRNA and related compounds (EC 6.1.1.-) (part 1 of 2)
